metabisulfite
Mus musculus, Comparative Toxicogenomics Database, MeSH C030981

Effects on cell and tissue processes:
- metabisulfite results in decreased embryonic morphogenesis, in Embryonic Stem Cells, Cells, Cultured (PMID 28927898)
